A KEGG ortholog group

[Reactions catalysed]
Protein lysine + S-Adenosyl-L-methionine <=> Protein N6-methyl-L-lysine + S-Adenosyl-L-homocysteine (R03875)
S-Adenosyl-L-methionine + Protein N6-methyl-L-lysine <=> S-Adenosyl-L-homocysteine + Protein N6,N6-dimethyl-L-lysine (R04866)
S-Adenosyl-L-methionine + Protein N6,N6-dimethyl-L-lysine <=> S-Adenosyl-L-homocysteine + Protein N6,N6,N6-trimethyl-L-lysine (R04867)

[Pathways]
Lysine degradation (map00310)
Metabolic pathways (map01100)

[Diseases]
Syndromic intellectual developmental disorder (H02463)
Early-onset epilepsy (H02696)
Neurodevelopmental disorder with histone modification defect (H02803)

[Functional classification]
KEGG Orthology (KO) > Brite Hierarchies > Protein families: genetic information processing > Chromosome and associated proteins
Enzymes > 2. Transferases > 2.1  Transferring one-carbon groups > 2.1.1  Methyltransferases > 2.1.1.354  [histone H3]-lysine4 N-trimethyltransferase
Chromosome and associated proteins > Eukaryotic type > Histone modification proteins > HMTs (histone methyltransferases) > HKMTs (histone lysine methyltransferases)
Chromosome and associated proteins > Eukaryotic type > Histone modification proteins > HMT complexes > COMPASS/SET1 complex
Chromosome and associated proteins > Eukaryotic type > Histone modification proteins > HMT complexes > COMPASS/SET1 complex (yeast)

Name of this ortholog: [histone H3]-lysine4 N-trimethyltransferase SETD1
KEGG ortholog K11422
Symbol: SETD1, SET1
EC: 2.1.1.354

[Genes in model organisms]
Homo sapiens (human): SETD1B, SETD1A
Mus musculus (house mouse): Setd1b, Setd1a
Drosophila melanogaster (fruit fly): Set1
Caenorhabditis elegans (nematode): set-2
Saccharomyces cerevisiae (budding yeast): SET1
Rattus norvegicus (rat): Setd1b, Setd1a
Danio rerio (zebrafish): setd1a, setd1ba, setd1bb
Schizosaccharomyces pombe (fission yeast): set1

[Cross-references]
GO: 0042800

[References]
Wysocka J et al. Human Sin3 deacetylase and trithorax-related Set1/Ash2 histone H3-K4 methyltransferase are tethered together selectively by the cell-proliferation factor HCF-1. Genes Dev 17:896-911 (2003) doi:10.1101/gad.252103
Boa S et al. Saccharomyces cerevisiae Set1p is a methyltransferase specific for lysine 4 of histone H3 and is required for efficient gene expression. Yeast 20:827-35 (2003) doi:10.1002/yea.995
